Organism: Gibberella moniliformis (Maize ear and stalk rot fungus) (Fusarium verticillioides)

Member: N-malonyltransferase FDB2, gene FDB2, UniProt B7SP66, EC 2.3.1.-
  Function: N-malonyltransferase; part of the Fusarium detoxification of benzoxazolinone cluster 2 (FDB2) involved in the degradation of benzoxazolinones produced by the host plant (PubMed:19302487, PubMed:26808652). Maize, wheat, and rye produce the 2 benzoxazinone phytoanticipins 2,4-dihy-droxy-7-methoxy-1,4-benzoxazin-3-one (DIMBOA) and 2,4-dihydroxy-1,4-benzoxazin-3-one (DIBOA) that, due to their inherent instability once released, spontaneously degrade to the more stable corresponding benzoxazolinones, 6-methoxy-2-benzoxazolinone (MBOA) and 2-benzoxazolinone (BOA), respectively (PubMed:11876429). The first step in the detoxification of benzoxazolinones involves the hydrolysis of the cyclic ester bond of benzoxazolinones by the FDB1 cluster gamma-lactamase MBL1 to aminophenols (PubMed:12788712, PubMed:26808652). MBL1 is able to convert BOA into 2-aminophenol (2-AP), as well as MBOA into 5-methoxy-2-aminophenol (2-AMP) (PubMed:12788712, PubMed:26808652). The FDB2 cluster N-malonyltransferase FDB2/NAT1 then metabolizes aminophenols via N-malonylation to non-toxic malonamic acids (PubMed:12788712, PubMed:19302487). FDB2/NAT1 converts 2-AP into N-(2-hydroxyphenyl) malonamic acid (HPMA) and 2-AMP into N-(2-hydroxy-4-methoxyphenyl) malonamic acid (HMPMA) (PubMed:12788712, PubMed:19302487). The duplicated dienlactone hydrolases DLH1 and DLH2 may provide redundant function for hydrolyzing the lactone moiety in the BOA molecule (Probable). The roles of the amidases an other enzymes encoded by the 2 FDB clusters have not been identified so far (Probable).
  Evidence for the pathway: experimental (PMID:19302487)

Pathway: Xenobiotic degradation in Gibberella moniliformis (Maize ear and stalk rot fungus) (Fusarium verticillioides).
